AMP biosynthesis via de novo pathway in Campylobacter fetus subsp. fetus (strain 82-40)

Class: Purine metabolism

Sub-pathway: AMP from IMP
Step 1 of 2: Adenylosuccinate synthetase, gene purA (CFF8240_0370), UniProt A0RMY9, EC 6.3.4.4
  IMP + L-aspartate + GTP = N(6)-(1,2-dicarboxyethyl)-AMP + GDP + phosphate + 2 H(+) [RHEA:15753]
  Cofactors: Mg(2+)
  Location: Cytoplasm
  Evidence for the pathway: by sequence model
